Pathway: thiamine diphosphate biosynthesis
Organism: Chloroflexus aggregans (strain MD-66 / DSM 9485)

Class: Cofactor biosynthesis

Sub-pathway: 4-methyl-5-(2-phosphoethyl)-thiazole from 5-(2-hydroxyethyl)-4-methylthiazole
Step 1 of 1: Hydroxyethylthiazole kinase, gene thiM (Cagg_3165), UniProt B8G7I8, EC 2.7.1.50
  5-(2-hydroxyethyl)-4-methylthiazole + ATP = 4-methyl-5-(2-phosphooxyethyl)-thiazole + ADP + H(+) [RHEA:24212]
  Cofactors: Mg(2+)
  Function: Catalyzes the phosphorylation of the hydroxyl group of 4-methyl-5-beta-hydroxyethylthiazole (THZ).
  Evidence for the pathway: by sequence model
